A biosynthetic gene cluster
Organism: Streptomyces sp. MBT76 (NCBI taxon 1488406)
Biosynthetic class: NRPS, Type I
Locus: LNBE01000003.1, positions 1478212-1517303
Annotation: completeness unknown, quality questionable.

Genes, in cluster order
ctg1_orf1255 (230 aa, + strand)
ctg1_orf1256 (341 aa, + strand). predicted role: biosynthetic, additional
ctg1_orf1257 (32 aa, + strand)
ctg1_orf1258 (383 aa, + strand). predicted role: biosynthetic, additional
ctg1_orf1259 (311 aa, + strand). predicted role: biosynthetic, additional
ctg1_orf1260 (398 aa, + strand). predicted role: biosynthetic, additional; domain order Aminotran_3
ctg1_orf1261 (472 aa, + strand). predicted role: biosynthetic; domains Orn_monoox, Pyr_redox_2
ctg1_orf1262 (82 aa, + strand). predicted role: biosynthetic, additional; domain order PP-binding
ctg1_orf1263 (326 aa, + strand). predicted role: transport
ctg1_orf1264 (4298 aa, + strand). predicted role: biosynthetic; domain order Condensation_Starter - AMP-binding - PCP - Epimerization - TIGR01720 - Cglyc - AMP-binding - PCP - Condensation_LCL - AMP-binding - PCP - Epimerization - TIGR01720
ctg1_orf1265 (3247 aa, + strand). predicted role: biosynthetic; domain order NRPS-COM_Nterm - Condensation_DCL - AMP-binding - PCP - Cglyc - AMP-binding - PCP - Condensation_LCL - AMP-binding - PCP
ctg1_orf1266 (70 aa, + strand). predicted role: biosynthetic, additional
ctg1_orf1267 (670 aa, + strand). predicted role: transport
ctg1_orf1268 (570 aa, + strand). predicted role: transport
ctg1_orf1269 (277 aa, + strand). predicted role: other
ctg1_orf1270 (362 aa, + strand). predicted role: transport
ctg1_orf1271 (372 aa, + strand). predicted role: transport
ctg1_orf1272 (204 aa, + strand)

Assembly line
Modules named Unk have no recorded position, so they may be out of order or listed twice.
Module Unk01 on ctg1_orf1264 (NRPS type1): adenylation selecting serine [Structure-based inference [PMID 28945067]]
Module Unk02 on ctg1_orf1264 (NRPS type1): adenylation selecting ornithine, aspartic acid [Structure-based inference [PMID 28945067]]
Module Unk03 on ctg1_orf1264 (NRPS type1): adenylation selecting serine [Structure-based inference [PMID 28945067]]
Module Unk04 on ctg1_orf1265 (NRPS type1): adenylation selecting serine [Structure-based inference [PMID 28945067]]
Module Unk05 on ctg1_orf1265 (NRPS type1): adenylation selecting ornithine [Structure-based inference [PMID 28945067]]
Module Unk06 on ctg1_orf1265 (NRPS type1): adenylation selecting ornithine [Structure-based inference [PMID 28945067]]

References: PMID 28945067, doi:10.1021/acschembio.7b00597

This cluster makes qinichelins (MIBiG BGC0001752).

Compounds
qinichelins: bioactivity: siderophore